# MOG
Organism: Homo sapiens
Identifier: Q16653
Protein name: Myelin-oligodendrocyte glycoprotein

Regulation collected from pathway and interaction resources:
1. ADRB2 (Beta-2 adrenergic receptor) acts on MOG [Cellinker; PMID 23023127]
2. CD4 (T-cell surface glycoprotein CD4) acts on MOG [Cellinker; PMID 32589946]
3. FCGR1A (High affinity immunoglobulin gamma Fc receptor I) acts on MOG [Cellinker, Wojtowicz2020; PMID 32822567]
4. FCGR2A (Low affinity immunoglobulin gamma Fc region receptor II-a) acts on MOG [Cellinker, Wojtowicz2020; PMID 32822567]
5. GLG1 (Golgi apparatus protein 1) acts on MOG [Cellinker; PMID 32589946]
6. HBEGF (Proheparin-binding EGF-like growth factor) acts on MOG [Cellinker; PMID 32589946]
7. KIR2DL4 (Killer cell immunoglobulin-like receptor 2DL4) acts on MOG [Cellinker; PMID 32589946]
8. NRG2 (Pro-neuregulin-2, membrane-bound isoform) acts on MOG [Cellinker; PMID 32589946]
9. Signalling regulators without a cited paper, each acts on MOG: OLAH [Fantom5, STRING, iTALK]
10. PPARD (Peroxisome proliferator-activated receptor delta) induces transcription of MOG [ExTRI, NTNU.Curated; PMID 22879602]
11. Binding partners, no direction known: PRNP [HPRD, SPIKE; PMID 15146195, 16713569]; PRNP [HPRD, SPIKE; PMID 15146195, 16713569]

Intercellular roles and location: adhesion, cell adhesion, cell surface, cell surface ligand, extracellular, intracellular, plasma membrane, plasma membrane transmembrane, receptor, transmembrane